Lysine degradation in Rhodotorula toruloides
Subsystem of rhto, a genome-scale metabolic model of Rhodotorula toruloides. It holds 18 reactions and 23 genes.

1. acetyl-CoA C-acetyltransferase, EC 2.3.1.9
   2 acetyl-CoA -> acetoacetyl-CoA + coenzyme A  (cytoplasm)
   Genes: RHTO_00476 or RHTO_02048 or RHTO_02848 or RHTO_07118
   Note: Included by getModelFromHomology

2. acetyl-CoA C-acetyltransferase, EC 2.3.1.9
   2 acetyl-CoA -> acetoacetyl-CoA + coenzyme A  (mitochondrion)
   Genes: RHTO_00476 or RHTO_02048 or RHTO_02848 or RHTO_07118
   Note: Included by getModelFromHomology

3. aldehyde dehydrogenase (acetylaldehyde, NAD), EC 1.2.1.5
   acetaldehyde + H2O + NAD -> acetate + 2 H+ + NADH  (mitochondrion)
   Genes: RHTO_02062 or RHTO_04310 or RHTO_04425 or RHTO_05838
   Note: Included by getModelFromHomology

4. aldehyde dehydrogenase (acetylaldehyde, NADP), EC 1.2.1.5
   acetaldehyde + H2O + NADP(+) -> acetate + 2 H+ + NADPH  (mitochondrion)
   Genes: RHTO_02062 or RHTO_04310 or RHTO_04425 or RHTO_05838
   Note: Included by getModelFromHomology

5. aldehyde dehydrogenase (indole-3-acetaldehyde, NAD), EC 1.2.1.5
   H2O + indol-3-ylacetaldehyde + NAD -> 2 H+ + indole-3-acetate + NADH  (mitochondrion)
   Genes: RHTO_02062 or RHTO_04310 or RHTO_04425 or RHTO_05838
   Note: Included by getModelFromHomology

6. aldehyde dehydrogenase (indole-3-acetaldehyde, NADP), EC 1.2.1.5
   H2O + indol-3-ylacetaldehyde + NADP(+) -> 2 H+ + indole-3-acetate + NADPH  (mitochondrion)
   Genes: RHTO_02062 or RHTO_04310 or RHTO_04425 or RHTO_05838
   Note: Included by getModelFromHomology

7. Aminobutyraldehyde dehydrogenase, EC 1.2.1.5
   4-aminobutanal + H2O + NAD -> gamma-aminobutyrate + 2 H+ + NADH  (mitochondrion)
   Genes: RHTO_02062 or RHTO_04310 or RHTO_04425 or RHTO_05838
   Note: Included by getModelFromHomology

8. saccharopine dehydrogenase (NADP, L-glutamate forming), EC 1.5.1.10
   H+ + L-allysine + L-glutamate + NADPH -> H2O + L-saccharopine + NADP(+)  (cytoplasm)
   Genes: RHTO_03324 or RHTO_04540
   Note: Included by getModelFromHomology

9. saccharopine dehydrogenase (NAD, L-lysine forming), EC 1.5.1.7
   H2O + L-saccharopine + NAD -> 2-oxoglutarate + H+ + L-lysine + NADH  (cytoplasm)
   Genes: RHTO_03579
   Note: Included by getModelFromHomology

10. aldehyde dehydrogenase (acetaldehyde, NADP), EC 1.2.1.4
   acetaldehyde + H2O + NADP(+) -> acetate + 2 H+ + NADPH  (cytoplasm)
   Genes: RHTO_04310 or RHTO_04425 or RHTO_05838
   Note: Included by getModelFromHomology

11. aldehyde dehydrogenase (indole-3-acetaldehyde, NADP), EC 1.2.1.4
   H2O + indol-3-ylacetaldehyde + NADP(+) -> 2 H+ + indole-3-acetate + NADPH  (cytoplasm)
   Genes: RHTO_04310 or RHTO_04425 or RHTO_05838
   Note: Included by getModelFromHomology

12. succinate-semialdehyde dehydrogenase (NADP), EC 1.2.1.16
   H2O + NADP(+) + succinic semialdehyde -> 2 H+ + NADPH + succinate  (cytoplasm)
   Genes: RHTO_02062 or RHTO_04425
   Note: Included by getModelFromHomology

13. 2-oxoadipate dehydrogenase, EC 1.3.8.6
   2-oxoadipic acid + coenzyme A + NAD -> glutaryl-CoA + carbon dioxide + NADH  (mitochondrion)
   Genes: RHTO_06079
   Note: Included by getModelFromHomology

14. crotonyl-CoA hydratase, EC 4.2.1.17
   crotonoyl-CoA + H2O <-> (S)-3-hydroxybutanoyl-CoA  (mitochondrion)
   Genes: RHTO_01191 or RHTO_05407
   Note: Included by getModelFromHomology

15. (S)-3-Hydroxybutanoyl-CoA oxidoreductase, EC 1.1.1.35
   (S)-3-hydroxybutanoyl-CoA + NAD -> acetoacetyl-CoA + H+ + NADH  (mitochondrion)
   Genes: RHTO_02800 or RHTO_05520
   Note: Included by getModelFromHomology

16. glycine-cleavage complex (lipoamide), EC 1.2.4.2, 1.4.4.2, 1.8.1.4, 2.1.2.10, 2.3.1.61
   dihydrolipoamide + NAD -> H+ + lipoamide + NADH  (mitochondrion)
   Genes: (RHTO_02312 and RHTO_07893 and RHTO_04225) or (RHTO_02312 and RHTO_07893 and RHTO_07860) or (RHTO_02808 and RHTO_01709 and RHTO_07893 and RHTO_06925) or RHTO_07860
   Note: Included by getModelFromHomology

17. oxoglutarate dehydrogenase (lipoamide), EC 1.2.4.2, 1.8.1.4, 2.3.1.61
   2-oxoglutarate + H+ + lipoamide -> carbon dioxide + S(8)-succinyldihydrolipoamide  (mitochondrion)
   Genes: (RHTO_02312 and RHTO_07893 and RHTO_04225) or (RHTO_02312 and RHTO_07893 and RHTO_07860) or RHTO_07860
   Note: Included by getModelFromHomology

18. oxoglutarate dehydrogenase (dihydrolipoamide S-succinyltransferase), EC 1.2.4.2, 1.8.1.4, 2.3.1.61
   coenzyme A + S(8)-succinyldihydrolipoamide -> dihydrolipoamide + succinyl-CoA  (mitochondrion)
   Genes: (RHTO_02312 and RHTO_07893 and RHTO_04225) or (RHTO_02312 and RHTO_07893 and RHTO_07860) or RHTO_07860
   Note: Included by getModelFromHomology